Pathway figure: Eicosanoid Storm in Infection and Inflammation
Paper: Eicosanoid Storm in Infection and Inflammation. Edward A. Dennis, et al. Nat Rev Immunol. ;15(8):511-523. PMC4606863, Figure 1
Text mining of the figure suggests these Homo sapiens genes: LTA4H, LTB, LTC4S, MT-CO2, MT-CO1, PGF, TBXAS1, TRPA1, TRPV1

Caption: Lipidomic view of phospholipase A2 (PLA2), cyclooxygenase-1 and -2 (COX1/2), 5-lipoxygenase (5-LOX), 8-, 12-, and 15-lipoxygenases (8/12/15-LOX) and cytochrome P450 epoxyhydrolase (CYP) pathways of eicosanoid biosynthesis derived from arachidonic acid. Downstream enzymes are shown as yellow ovals followed by eicosanoid species and their receptors as green boxes. The peroxisome-proliferator activating receptors (PPARs), indicated as orange boxes, that are potentially activated by the eicosanoids are also shown. The CYP ω-hydroxylase pathway and lipid species derived from other fatty acids are not shown. Abbreviations: COX, cyclooxygenase; CYP, cytochrome P450; EET, epoxyeicosatrienoic acid; GGT, gamma-glutamyl transferase; HETE, hydroxyeicosatetraenoic acid; HX, hepoxilin; LOX, lipoxygenase; LT, leukotriene; LTAH, LTA4 hydrolase; LTCS, LTC4 synthase; LX, lipoxin; MBD, membrane bound dipeptidase; PLA2, phospholipase A2; PPAR, peroxisome proliferator-activated receptor; TRPA1, transient receptor potential ankyrin 1; TRPV1, transient receptor potential vanilloid 1; and TX, thromboxane.
